MNXR198465: reaction in the MetaNetX namespace

Reaction: deoxymupirocin C (MNXM1372377) + H(+) (MNXM1) + H2O (WATER) = Desepoxy-mupirocin P (MNXM819129)
Mass and charge balanced.
Compounds:
- deoxymupirocin C (MNXM1372377; metacycM:CPD-21465), C26H39O8, charge -1, SMILES C/C(=C\C(=O)OCCCCCCCCC(=O)[O-])C[C@@H]1OCC(C/C=C/[C@@H](C)[C@H](C)O)=C(O)C1=O
- H(+) (MNXM1; mnx:PROTON), H, charge 1, SMILES [H+]
- H2O (WATER; mnx:WATER), H2O, charge 0, SMILES [H]O[H]
- Desepoxy-mupirocin P (MNXM819129; chebi:206069), C26H42O9, charge 0, SMILES C/C(=C\C(=O)OCCCCCCCCC(=O)O)C[C@@H]1OC[C@](O)(C/C=C/[C@@H](C)[C@H](C)O)[C@@H](O)C1=O
EC numbers: 4.2.1.M24

The same reaction in each source database:
- MetaCyc RXN-19875: deoxymupirocin P => deoxymupirocin C + H2O
